Reaction: beta-D-fructuronic acid [side 1] = beta-D-fructuronic acid [side 2]
Mass and charge balanced. Transport between compartments.
Compounds:
- beta-D-fructuronic acid (MNXM731183; chebi:47949), C6H10O7, charge 0, SMILES O=C(O)[C@H]1O[C@](O)(CO)[C@@H](O)[C@@H]1O

The same reaction in each source database:
- BiGG: D-Fructuronate [model boundary] = D-Fructuronate [extracellular]
- BiGG: D-Fructuronate [periplasm] = D-Fructuronate [extracellular]
- ModelSEED: D-Fructuronate [inside] = D-Fructuronate [outside]
- VMH: D-Fructuronate [extracellular] => D-Fructuronate [periplasm]
- VMH: D-Tagaturonate [extracellular] => D-Tagaturonate [periplasm]

Names: D-Fructuronate exchange; D-fructuronate transport via diffusion (extracellular); D-fructuronate transport via diffusion; FRUURtex

Source identifiers: BiGG EX_fruur_e, BiGG FRUURtex, ModelSEED rxn08539, VMH FRUURtex, VMH TAGURtex
MetaNetX MNXR99659
